Ortholog: homeobox protein aristaless-like 3
KEGG ortholog K09323
Symbol: ALX3

Diseases:
* Frontonasal dysplasia (H00528)
* Frontorhiny (H00850)

Functional classification:
* KEGG Orthology (KO) > Brite Hierarchies > Protein families: genetic information processing > Transcription factors
* Transcription factors > Eukaryotic type > Helix-turn-helix > Homeo domain Paired-related

Genes in model organisms:
* Homo sapiens (human): ALX3
* Mus musculus (house mouse): Alx3
* Rattus norvegicus (rat): Alx3
* Danio rerio (zebrafish): alx3

References:
* Wimmer K et al. Combined restriction landmark genomic scanning and virtual genome scans identify a novel human homeobox gene, ALX3, that is hypermethylated in neuroblastoma. Genes Chromosomes Cancer 33:285-94 (2002) doi:10.1002/gcc.10030
